A KEGG organism pathway
Organism: Homo sapiens (human) (Eukaryotes > Animals > Mammals > Primates)

[Genes]
* POLD3 (10714): DNA polymerase delta 3, accessory subunit [K03504]
* MLH3 (27030): mutL homolog 3 [K08739]
* MSH6 (2956): mutS homolog 6 [K08737]
* RPA4 (29935): replication protein A4 [K10741]
* LIG1 (3978): DNA ligase 1 [K10747; EC 6.5.1.1, 6.5.1.6, 6.5.1.7]
* MLH1 (4292): mutL homolog 1 [K08734]
* MSH2 (4436): mutS homolog 2 [K08735]
* MSH3 (4437): mutS homolog 3 [K08736]
* PCNA (5111): proliferating cell nuclear antigen [K04802]
* PMS2 (5395): PMS1 homolog 2, mismatch repair system component [K10858]
* POLD1 (5424): DNA polymerase delta 1, catalytic subunit [K02327; EC 2.7.7.7]
* POLD2 (5425): DNA polymerase delta 2, accessory subunit [K02328]
* POLD4 (57804): DNA polymerase delta 4, accessory subunit [K03505]
* RFC1 (5981): replication factor C subunit 1 [K10754]
* RFC2 (5982): replication factor C subunit 2 [K10755]
* RFC3 (5983): replication factor C subunit 3 [K10756]
* RFC4 (5984): replication factor C subunit 4 [K10755]
* RFC5 (5985): replication factor C subunit 5 [K10756]
* RPA1 (6117): replication protein A1 [K07466]
* RPA2 (6118): replication protein A2 [K10739]
* RPA3 (6119): replication protein A3 [K10740]
* SSBP1 (6742): single stranded DNA binding protein 1 [K03111]
* EXO1 (9156): exonuclease 1 [K10746; EC 3.1.-.-]

Name of this pathway: Mismatch repair - Homo sapiens (human)
KEGG pathway hsa03430
Class: Genetic Information Processing > Replication and repair

DNA mismatch repair (MMR) is a highly conserved biological pathway that plays a key role in maintaining genomic stability. MMR corrects DNA mismatches generated during DNA replication, thereby preventing mutations from becoming permanent in dividing cells. MMR also suppresses homologous recombination and was recently shown to play a role in DNA damage signaling. Defects in MMR are associated with genome-wide instability, predisposition to certain types of cancer including HNPCC, resistance to certain chemotherapeutic agents, and abnormalities in meiosis and sterility in mammalian systems. The Escherichia coli MMR pathway has been extensively studied and is well characterized. In E. coli, the mismatch-activated MutS-MutL-ATP complex licenses MutH to incise the nearest unmethylated GATC sequence. UvrD and an exonuclease generate a gap. This gap is filled by pol III and DNA ligase. The GATC sites are then methylated by Dam. Several human MMR proteins have been identified based on their homology to E. coli MMR proteins. These include human homologs of MutS and MutL. Although E. coli MutS and MutL proteins are homodimers, human MutS and MutL homologs are heterodimers. The role of hemimethylated dGATC sites as a signal for strand discrimination is not conserved from E. coli to human. Human MMR is presumed to be nick-directed in vivo, and is thought to discriminate daughter and template strands using a strand-specific nick.

[Related pathways]
* Colorectal cancer

[References]
* Jiricny J. The multifaceted mismatch-repair system. Nat Rev Mol Cell Biol 7:335-46 (2006) doi:10.1038/nrm1907
* Li GM. Mechanisms and functions of DNA mismatch repair. Cell Res 18:85-98 (2008) doi:10.1038/cr.2007.115
* Marti TM et al. DNA mismatch repair and mutation avoidance pathways. J Cell Physiol 191:28-41 (2002) doi:10.1002/jcp.10077
* Ikejima M and Shimada T. [Molecular mechanism of mismatch repair] Tanpakushitsu Kakusan Koso 46:1124-9 (2001)
